Organism: Bacillus cereus (strain B4264)

Sub-pathway: L-histidine from 5-phospho-alpha-D-ribose 1-diphosphate
Step 1 of 9: ATP phosphoribosyltransferase, gene hisG (BCB4264_A1458), UniProt B7HHG0, EC 2.4.2.17
  1-(5-phospho-beta-D-ribosyl)-ATP + diphosphate = 5-phospho-alpha-D-ribose 1-diphosphate + ATP [RHEA:18473]
  Location: Cytoplasm
  Function: Catalyzes the condensation of ATP and 5-phosphoribose 1-diphosphate to form N'-(5'-phosphoribosyl)-ATP (PR-ATP). Has a crucial role in the pathway because the rate of histidine biosynthesis seems to be controlled primarily by regulation of HisG enzymatic activity.
  Evidence for the pathway: by sequence model
Step 1 of 9: ATP phosphoribosyltransferase regulatory subunit, gene hisZ (BCB4264_A1457), UniProt B7HHF9
  Location: Cytoplasm
  Function: Required for the first step of histidine biosynthesis. May allow the feedback regulation of ATP phosphoribosyltransferase activity by histidine.
  Evidence for the pathway: by sequence model
Step 2 of 9: Phosphoribosyl-ATP pyrophosphatase, gene hisE (BCB4264_A1465), UniProt B7HHG7, EC 3.6.1.31
  1-(5-phospho-beta-D-ribosyl)-ATP + H2O = 1-(5-phospho-beta-D-ribosyl)-5'-AMP + diphosphate + H(+) [RHEA:22828]
  Location: Cytoplasm
  Evidence for the pathway: by sequence model
Step 3 of 9: Phosphoribosyl-AMP cyclohydrolase, gene hisI (BCB4264_A1464), UniProt B7HHG6, EC 3.5.4.19
  1-(5-phospho-beta-D-ribosyl)-5'-AMP + H2O = 1-(5-phospho-beta-D-ribosyl)-5-[(5-phospho-beta-D-ribosylamino)methylideneamino]imidazole-4-carboxamide [RHEA:20049]
  Cofactors: Mg(2+), Zn(2+)
  Location: Cytoplasm
  Evidence for the pathway: by sequence model
Step 4 of 9: 1-(5-phosphoribosyl)-5-[(5-phosphoribosylamino)methylideneamino] imidazole-4-carboxamide isomerase, gene hisA (BCB4264_A1462), UniProt B7HHG4, EC 5.3.1.16
  1-(5-phospho-beta-D-ribosyl)-5-[(5-phospho-beta-D-ribosylamino)methylideneamino]imidazole-4-carboxamide = 5-[(5-phospho-1-deoxy-D-ribulos-1-ylimino)methylamino]-1-(5-phospho-beta-D-ribosyl)imidazole-4-carboxamide [RHEA:15469]
  Location: Cytoplasm
  Evidence for the pathway: by sequence model
Step 5 of 9: Imidazole glycerol phosphate synthase subunit HisF, gene hisF (BCB4264_A1463), UniProt B7HHG5, EC 4.3.2.10
  5-[(5-phospho-1-deoxy-D-ribulos-1-ylimino)methylamino]-1-(5-phospho-beta-D-ribosyl)imidazole-4-carboxamide + L-glutamine = D-erythro-1-(imidazol-4-yl)glycerol 3-phosphate + 5-amino-1-(5-phospho-beta-D-ribosyl)imidazole-4-carboxamide + L-glutamate + H(+) [RHEA:24793]
  Location: Cytoplasm
  Evidence for the pathway: by sequence model
Step 5 of 9: Imidazole glycerol phosphate synthase subunit HisH, gene hisH (BCB4264_A1461), UniProt B7HHG3, EC 4.3.2.10, 3.5.1.2
  5-[(5-phospho-1-deoxy-D-ribulos-1-ylimino)methylamino]-1-(5-phospho-beta-D-ribosyl)imidazole-4-carboxamide + L-glutamine = D-erythro-1-(imidazol-4-yl)glycerol 3-phosphate + 5-amino-1-(5-phospho-beta-D-ribosyl)imidazole-4-carboxamide + L-glutamate + H(+) [RHEA:24793]
  L-glutamine + H2O = L-glutamate + NH4(+) [RHEA:15889]
  Location: Cytoplasm
  Evidence for the pathway: by sequence model
Step 6 of 9: Imidazoleglycerol-phosphate dehydratase, gene hisB (BCB4264_A1460), UniProt B7HHG2, EC 4.2.1.19
  D-erythro-1-(imidazol-4-yl)glycerol 3-phosphate = 3-(imidazol-4-yl)-2-oxopropyl phosphate + H2O [RHEA:11040]
  Location: Cytoplasm
  Evidence for the pathway: by sequence model

Pathway: L-histidine biosynthesis (amino-acid biosynthesis) in Bacillus cereus (strain B4264).
